DIS3
Organism: Homo sapiens
Identifier: Q9Y2L1
Protein name: Exosome complex exonuclease RRP44

Regulation collected from pathway and interaction resources:
Binding partners, no direction known: EXOSC10 [HINT, HPRD, IntAct, Lit-BM-17, SPIKE; PMID 20531386, 21255825, 23756462, 15231747]; EXOSC2 [HINT, HPRD, IntAct; PMID 20531386, 33961781, 11719186]; EXOSC3 [HINT, IntAct; PMID 20531386, 20531389, 21255825, 33961781]; EXOSC4 [HINT, HPRD; PMID 20531386, 29906447, 30047866, 11719186]; EXOSC7 [HINT, HPRD; PMID 20531386, 29906447, 30047866, 11719186]; EXOSC8 [HINT, HPRD, Lit-BM-17, SPIKE; PMID 20531386, 11719186, 15231747]; EXOSC9 [HINT, HPRD; PMID 20531386, 29906447, 30047866, 11719186, 12788944]

Intercellular roles and location: intracellular